Organism: Homo sapiens

Ligands in cell-cell communication lists:
1. SLURP1 (Secreted Ly-6/uPAR-related protein 1): listed by CellChatDB (via LIANA), CellChatDB v2, OmniPath ligrecextra; SLURP signalling; secreted signaling; KEGG: hsa04080
2. SLURP2 (Secreted Ly-6/uPAR domain-containing protein 2): listed by CellChatDB (via LIANA), CellChatDB v2, OmniPath ligrecextra; SLURP signalling; secreted signaling; KEGG: hsa04080
3. Acetylcholine: listed by MEBOCOST, MetaLinksDB; metabolite receptor; metabolite activation
4. Ach (made or released through CHAT+SLC18A3): listed by NeuronChatDB; Neurotransmitter

Receptor: CHRNE
Protein name: Acetylcholine receptor subunit epsilon